Reaction: 1,2-Diacyl-sn-glycerol(14:0/16:1(9Z)) + Phosphatidylethanolamine(18:1(9Z)/16:1(9Z)) = Triacylglycerol (14:0/16:1(9Z)/16:1(9Z)) + 1-Oleoylglycerophosphoethanolamine (Delta 9)
Not balanced or not checked.
Compounds:
- 1,2-Diacyl-sn-glycerol(14:0/16:1(9Z)) (MNXM1091499; biggM:12dgr1401619Z)
- Phosphatidylethanolamine(18:1(9Z)/16:1(9Z)) (MNXM1093877; biggM:pe1819Z1619Z)
- Triacylglycerol (14:0/16:1(9Z)/16:1(9Z)) (MNXM1094160; biggM:tag1401619Z1619Z)
- 1-Oleoylglycerophosphoethanolamine (Delta 9) (MNXM9584; biggM:peole_hs), C23H46NO7P, charge 0, SMILES CCCCCCCC/C=C/CCCCCCCC(=O)OCC(O)COP(=O)(O)OCCN

The same reaction in each source database:
- BiGG: 1-Acyl-sn-glycero-3-phosphoethanolamine (n-C18:1) + Triacylglycerol (14:0/16:1(9Z)/16:1(9Z)) = 1,2-Diacyl-sn-glycerol(14:0/16:1(9Z)) + Phosphatidylethanolamine(18:1(9Z)/16:1(9Z))

Names: Phospholipid: diacylglycerol acyltransferase (14:0/16:1(9Z)/16:1(9Z))

Source identifiers: BiGG PLDAGAT_MYRS_HDE_HDE_PE_13_c
MetaNetX MNXR161735
